Gluconeogenesis in Drosophila melanogaster (Fruit fly)

Class: Carbohydrate biosynthesis

Member: Phosphoenolpyruvate carboxykinase [GTP], gene Pepck1, UniProt P20007, EC 4.1.1.32
  oxaloacetate + GTP = phosphoenolpyruvate + GDP + CO2 [RHEA:10388]
  Cofactors: Mn(2+)
Member: Triosephosphate isomerase, gene Tpi, UniProt P29613, EC 5.3.1.1
  D-glyceraldehyde 3-phosphate = dihydroxyacetone phosphate [RHEA:18585]
